MNXR117811: dTDP-4-oxo-2,6-dideoxy-D-glucose 3-methyltransferase

Reaction: S-adenosyl-L-homocysteine (MNXM1102167) + dTDP-4-dehydro-3-C-methyl-2,6-dideoxy-alpha-D-glucose (MNXM11454) + H(+) (MNXM1) = S-adenosyl-L-methionine (MNXM1363767) + dTDP-4-dehydro-2,6-dideoxy-alpha-D-glucose (MNXM5728)
Mass and charge balanced.
Compounds:
- S-adenosyl-L-homocysteine (MNXM1102167; chebi:57856), C14H20N6O5S, charge 0, SMILES NC1=NC=NC2=C1N=CN2[C@@H]1O[C@H](CSCC[C@H]([NH3+])C(=O)[O-])[C@@H](O)[C@H]1O
- dTDP-4-dehydro-3-C-methyl-2,6-dideoxy-alpha-D-glucose (MNXM11454; metacycM:CPD-13958), C17H24N2O14P2, charge -2, SMILES CC1=CN([C@H]2C[C@H](O)[C@@H](COP(=O)([O-])OP(=O)([O-])O[C@@H]3C[C@](C)(O)C(=O)[C@@H](C)O3)O2)C(=O)NC1=O
- H(+) (MNXM1; mnx:PROTON), H, charge 1, SMILES [H+]
- S-adenosyl-L-methionine (MNXM1363767; chebi:59789), C15H23N6O5S, charge 1, SMILES C[S+](CC[C@H]([NH3+])C(=O)[O-])C[C@H]1O[C@@H](N2C=NC3=C2N=CN=C3N)[C@H](O)[C@@H]1O
- dTDP-4-dehydro-2,6-dideoxy-alpha-D-glucose (MNXM5728; chebi:84537), C16H22N2O14P2, charge -2, SMILES CC1=CN([C@H]2C[C@H](O)[C@@H](COP(=O)([O-])OP(=O)([O-])O[C@@H]3C[C@@H](O)C(=O)[C@@H](C)O3)O2)C(=O)NC1=O
EC numbers: 2.1.1; 2.1.1.-

The same reaction in each source database:
- MetaCyc RXN-12931 (dTDP-4-oxo-2,6-dideoxy-D-glucose 3-methyltransferase): S-adenosyl-L-methionine + dTDP-4-dehydro-2,6-dideoxy-alpha-D-threo-hexopyranose => S-adenosyl-L-homocysteine + dTDP-4-dehydro-3-C-methyl-2,6-dideoxy-alpha-D-glucose + H+
- ModelSEED rxn23256 (dTDP-4-oxo-2,6-dideoxy-D-glucose 3-methyltransferase; RXN-12931.c): S-Adenosyl-L-methionine + dTDP-4-oxo-2,6-dideoxy-alpha-D-glucose = S-Adenosyl-homocysteine + H+ + dTDP-(2R,4S,6S)-4,6-dihydroxy-2,4-dimethyloxan-3-one
